IL22
Organism: Homo sapiens
Identifier: Q9GZX6
Protein name: Interleukin-22

Regulation collected from pathway and interaction resources:
IL22RA2 (Interleukin-22 receptor subunit alpha-2) activates IL22 [CellCall, HINT, HPMR, HPRD, InnateDB, Lit-BM-17, SIGNOR, SPIKE, SignaLink3; PMID 11390453, 19193995, 19285080, 15120653, 18599299, 17208301, 23331499]
AHR (Aryl hydrocarbon receptor) induces transcription of IL22 [CytReg, GEREDB; PMID 19578368, 19682928, 20231432, 20980695]
RORC (Nuclear receptor ROR-gamma) induces transcription of IL22 [CytReg, KEGG, TRRUST, DoRothEA confidence A; PMID 18164222, 19578368]
AR (Androgen receptor) regulates transcription of IL22 [HTRIdb; PMID 20610535]
FOXP3 (Forkhead box protein P3) induces transcription of IL22 [CytReg; PMID 23244505]
IKZF1 (DNA-binding protein Ikaros) induces transcription of IL22 [CytReg; PMID 25194055]
RORA (Nuclear receptor ROR-alpha) induces transcription of IL22 [CytReg, KEGG; PMID 18164222]
STAT3 (Signal transducer and activator of transcription 3) induces transcription of IL22 [CytReg, KEGG; PMID 24412612]
Transcription factors without a cited paper, each induces transcription of IL22: AHR+ARNT [KEGG-MEDICUS]
Binding partners, no direction known: IL22 [HINT, HPRD; PMID 11856845, 12176383, 15983417]; NFATC1 [KEGG]; ROR1 [KEGG]; ROR2 [KEGG]

Intercellular roles and location: extracellular, ligand, secreted
SignaLink pathways: JAK/STAT